Trimethaphan
Macaca mulatta, Comparative Toxicogenomics Database, MeSH D014294

Effects on cell and tissue processes:
- Trimethaphan results in decreased regulation of blood pressure, in Blood Vessels (PMID 822698)
